Equation: 2-dehydro-3-deoxy-D-arabinonate = 2,5-dioxopentanoate + H2O
Left side:
- 2-dehydro-3-deoxy-D-arabinonate: CHEBI:16699; formula C5H7O5, charge -1; SMILES O=C([O-])C(=O)C[C@H](O)CO
Right side:
- 2,5-dioxopentanoate: CHEBI:58136; formula C5H5O4, charge -1; SMILES O=CCCC(=O)C(=O)[O-]
- H2O [water]: CHEBI:15377; formula H2O, charge 0; SMILES O
Reaction SMILES (left to right): O=C([O-])C(=O)C[C@H](O)CO>>[H]C(=O)CCC(=O)C(=O)[O-].[H]O[H]
Status: approved, chemically balanced.

Enzymes curated in Swiss-Prot (2 proteins, 2 organisms):
- Haloferax volcanii (strain ATCC 29605 / DSM 3757 / JCM 8879 / NBRC 14742 / NCIMB 2012 / VKM B-1768 / DS2) (Halobacterium volcanii): xacE (D4GP28; curator inference; PMID:19584053)
- Saccharolobus solfataricus (strain ATCC 35092 / DSM 1617 / JCM 11322 / P2) (Sulfolobus solfataricus): kdaD (Q97UA0; curator inference; PMID:16849334)

Literature: PMID:16849334, PMID:18448118

Enzyme classification: EC 4.2.1.141, 2-dehydro-3-deoxy-D-arabinonate dehydratase
Cross-references: MetaCyc RXN-8777; KEGG R09186
Rhea entry RHEA:35807.
